Caption: HIF-1 signaling pathway of plantain in the treatment of gout and hyperuricemia. Note: orange is the common target of gout and hyperuricemia, green is the target of gout, and yellow is the other signaling pathways that may be involved in this pathway.
Paper: Potential Molecular Mechanisms of Plantain in the Treatment of Gout and Hyperuricemia Based on Network Pharmacology. Pei Liu, et al. Evid Based Complement Alternat Med. 2020;2020:3023127. PMC7603577, F8
Pathway figure: HIF-1 signaling pathway of plantain in the treatment of gout and hyperuricemia
